Pathway: UDP-N-acetyl-alpha-D-glucosamine biosynthesis
Organism: Exiguobacterium artemiae (strain DSM 17290 / CCUG 55495 / CIP 109462 / JCM 13490 / 255-15) (Exiguobacterium sibiricum)

Class: Nucleotide-sugar biosynthesis

Sub-pathway: N-acetyl-alpha-D-glucosamine 1-phosphate from alpha-D-glucosamine 6-phosphate (route II)
Step 2 of 2: Bifunctional protein GlmU, gene glmU (Exig_0041), UniProt B1YGP5, EC 2.7.7.23, 2.3.1.157
  alpha-D-glucosamine 1-phosphate + acetyl-CoA = N-acetyl-alpha-D-glucosamine 1-phosphate + CoA + H(+) [RHEA:13725]
  N-acetyl-alpha-D-glucosamine 1-phosphate + UTP + H(+) = UDP-N-acetyl-alpha-D-glucosamine + diphosphate [RHEA:13509]
  Cofactors: Mg(2+)
  Location: Cytoplasm
  Function: Catalyzes the last two sequential reactions in the de novo biosynthetic pathway for UDP-N-acetylglucosamine (UDP-GlcNAc). The C-terminal domain catalyzes the transfer of acetyl group from acetyl coenzyme A to glucosamine-1-phosphate (GlcN-1-P) to produce N-acetylglucosamine-1-phosphate (GlcNAc-1-P), which is converted into UDP-GlcNAc by the transfer of uridine 5-monophosphate (from uridine 5-triphosphate), a reaction catalyzed by the N-terminal domain.
  Evidence for the pathway: by sequence model

Sub-pathway: UDP-N-acetyl-alpha-D-glucosamine from N-acetyl-alpha-D-glucosamine 1-phosphate
Step 1 of 1: Bifunctional protein GlmU, gene glmU (Exig_0041), UniProt B1YGP5, EC 2.7.7.23, 2.3.1.157
  alpha-D-glucosamine 1-phosphate + acetyl-CoA = N-acetyl-alpha-D-glucosamine 1-phosphate + CoA + H(+) [RHEA:13725]
  N-acetyl-alpha-D-glucosamine 1-phosphate + UTP + H(+) = UDP-N-acetyl-alpha-D-glucosamine + diphosphate [RHEA:13509]
  Cofactors: Mg(2+)
  Location: Cytoplasm
  Function: Catalyzes the last two sequential reactions in the de novo biosynthetic pathway for UDP-N-acetylglucosamine (UDP-GlcNAc). The C-terminal domain catalyzes the transfer of acetyl group from acetyl coenzyme A to glucosamine-1-phosphate (GlcN-1-P) to produce N-acetylglucosamine-1-phosphate (GlcNAc-1-P), which is converted into UDP-GlcNAc by the transfer of uridine 5-monophosphate (from uridine 5-triphosphate), a reaction catalyzed by the N-terminal domain.
  Evidence for the pathway: by sequence model
